SPMIP11 (Homo sapiens): relations recorded in Comparative Toxicogenomics Database

SPMIP11 is affected by Aflatoxin B2 alpha [PMID 30157460]; silicon dioxide [PMID 23806026].